# Tuba1a (tubulin, alpha 1A)

Organism: Mus musculus
Source: PhosphoSitePlus regulatory sites

Modified sites with a known effect (1):
- K40 acetylation: DGQMPSDkTIGGGDD | domain Tubulin | function: protein stabilization; acetylation; intracellular localization | process: cell cycle regulation; autophagy, induced; chromatin organization, altered; cell motility, induced; cell motility, inhibited; cytoskeletal reorganization | note: knockdown of RASSF1A impairs spindle organization and chromosome alignment | PMID 22972992; 30190432; 30317528; 30459823; 31018989; 31498540; 32697819; 32885602; 33195286; 35486479

Protein type: Cytoskeletal; Motility/polarity/chemotaxis
UniProt: P68369
